MNXR200601: reaction in the MetaNetX namespace

Reaction: a transmembrane protein (MNXM1566631) + H2O (WATER) = a cleaved transmembrane protein (MNXM1566651)
Not balanced or not checked.
Compounds:
- a transmembrane protein (MNXM1566631; metacycM:Transmembrane-Proteins)
- H2O (WATER; mnx:WATER), H2O, charge 0, SMILES [H]O[H]
- a cleaved transmembrane protein (MNXM1566651; metacycM:a-cleaved-transmembrane-protein)
EC numbers: 3.4.24

The same reaction in each source database:
- MetaCyc RXN1I0R-18: a transmembrane protein + H2O => a cleaved transmembrane protein
